mastoparan
Canis lupus familiaris, Comparative Toxicogenomics Database, MeSH C037500

Mastoparan results in increased secretion of protein:
- HEXB (PMID 21671308)

Interactions in context:
- ganglioside, GD1a inhibits the reaction [mastoparan results in increased activity of and affects the localization of GNAQ protein] (PMID 21671308)
- G(M1) Ganglioside inhibits the reaction [mastoparan results in increased activity of and affects the localization of GNAQ protein] (PMID 21671308)
- mastoparan results in increased activity of and affects the localization of GNAQ protein (PMID 21671308)
- ganglioside, GD1a inhibits the reaction [mastoparan results in increased secretion of HEXB protein] (PMID 21671308)
- G(M1) Ganglioside inhibits the reaction [mastoparan results in increased secretion of HEXB protein] (PMID 21671308)
- Indomethacin promotes the reaction [mastoparan results in increased secretion of HEXB protein] (PMID 21671308)
- methyl-beta-cyclodextrin promotes the reaction [mastoparan results in increased secretion of HEXB protein] (PMID 21671308)
- Pertussis Toxin inhibits the reaction [mastoparan results in increased secretion of HEXB protein] (PMID 21671308)
- Quinacrine promotes the reaction [mastoparan results in increased secretion of HEXB protein] (PMID 21671308)
- YM-254890 inhibits the reaction [mastoparan results in increased secretion of HEXB protein] (PMID 21671308)
